A KEGG ortholog group

Functional classification
KEGG Orthology (KO) > Brite Hierarchies > Protein families: genetic information processing > Transcription factors
KEGG Orthology (KO) > Brite Hierarchies > Protein families: genetic information processing > Chromosome and associated proteins
Transcription factors > Eukaryotic type > Zinc finger > Cys2HisCys zinc factors
Chromosome and associated proteins > Eukaryotic type > Histone modification proteins > Polycomb repressive complex (PRC) and associated proteins > Noncanonical PRC1 (PRC1.6)

Name of this ortholog: lethal(3)malignant brain tumor-like protein 1/3/4
KEGG ortholog K24387
Symbol: L3MBTL1_3_4

Genes in model organisms
Homo sapiens (human): L3MBTL1, L3MBTL2, L3MBTL3, L3MBTL4
Mus musculus (house mouse): L3mbtl2, L3mbtl3, L3mbtl1, L3mbtl4
Drosophila melanogaster (fruit fly): l(3)mbt
Rattus norvegicus (rat): L3mbtl2, L3mbtl3, L3mbtl1
Danio rerio (zebrafish): l3mbtl1, l3mbtl4, l3mbtl3, l3mbtl1b, l3mbtl2

References
Koga H et al. A human homolog of Drosophila lethal(3)malignant brain tumor (l(3)mbt) protein associates with condensed mitotic chromosomes. Oncogene 18:3799-809 (1999) doi:10.1038/sj.onc.1202732
